Organism: Pseudomonas aeruginosa PAO1
Source: PAMDB

Proteins:
Dihydroxy-acid dehydratase (ilvD, PA0353); Ketol-acid reductoisomerase (ilvC, PA4694); probable ATP-binding component of ABC transporter (PA2350)

Metabolites:
Adenosine diphosphate; L-Threonine; Phosphate; L-Isoleucine; Carbon dioxide; Oxoglutaric acid; Water; NADP; NADPH; Pyruvic acid; Ammonium; 2-Ketobutyric acid; (S)-2-Aceto-2-hydroxybutanoic acid; 3-Methyl-2-oxovaleric acid; Hydrogen Ion; Adenosine triphosphate; Sodium; (R) 2,3-Dihydroxy-3-methylvalerate; L-Glutamic acid

Pathway: isoleucine biosynthesis